ataxia-telangiectasic cancer
Homo sapiens, PhosphoSitePlus disease-associated sites

Proteins with decreased modification (2):
- COP1 (COP1 E3 ubiquitin ligase): S387-p decreased (alternation: mutation of ATM protein kinase); PMID 16931761
- SMC1A (structural maintenance of chromosomes 1A): S966-p decreased; PMID 12447382
